Organism: Rhodopseudomonas palustris (strain HaA2)

Sub-pathway: L-arginine from L-ornithine and carbamoyl phosphate
Step 3 of 3: Argininosuccinate lyase, gene argH (RPB_0827), UniProt Q2J1X2, EC 4.3.2.1
  2-(N(omega)-L-arginino)succinate = fumarate + L-arginine [RHEA:24020]
  Location: Cytoplasm
  Evidence for the pathway: by sequence model

Sub-pathway: N(2)-acetyl-L-ornithine from L-glutamate
Step 2 of 4: Acetylglutamate kinase, gene argB (RPB_0680), UniProt Q2J2B9, EC 2.7.2.8
  N-acetyl-L-glutamate + ATP = N-acetyl-L-glutamyl 5-phosphate + ADP [RHEA:14629]
  Location: Cytoplasm
  Function: Catalyzes the ATP-dependent phosphorylation of N-acetyl-L-glutamate.
  Evidence for the pathway: by sequence model

Pathway: L-arginine biosynthesis (amino-acid biosynthesis) in Rhodopseudomonas palustris (strain HaA2).
